POLB (DNA polymerase beta)
Homo sapiens, PhosphoSitePlus regulatory sites

Protein type: DNA repair, damage; DNA replication; EC 2.7.7.7; Lyase; Transferase
UniProt: P06746

Modified sites with a known effect (10):
- K41 ubiquitylation: HKYNAYRkAASVIAK | domain HHH_8 | function: protein degradation | process: DNA repair, inhibited | PMID 19713937
- S44 phosphorylation: NAYRKAAsVIAKYPH | domain HHH_8 | function: enzymatic activity, inhibited; protein conformation | PMID 29223917; 30138833; 37240334
- S55 phosphorylation: KYPHKIKsGAEAKKL | domain HHH_8 | function: protein conformation; enzymatic activity, induced | PMID 30138833
- K61 ubiquitylation: KSGAEAKkLPGVGTK | domain HHH_8 | function: protein degradation | process: DNA repair, inhibited | PMID 19713937
- K72 acetylation: VGTKIAEkIDEFLAT | domain HHH_8 | process: DNA repair, inhibited | PMID 12453427
- K81 ubiquitylation: DEFLATGkLRKLEKI | function: protein degradation | process: DNA repair, inhibited | PMID 19713937
- R83 monomethylation: FLATGKLrKLEKIRQ | process: DNA repair, induced | PMID 16600869
- R152 monomethylation: DFEKRIPrEEMLQMQ | domain DNA_pol_B_palm | process: DNA repair, induced | PMID 16600869
- K206 ubiquitylation: SFTSESTkQPKLLHQ | domain DNA_pol_B_palm | function: protein degradation; ubiquitination | PMID 25423885
- K244 ubiquitylation: GVCQLPSkNDEKEYP | domain DNA_pol_B_palm | function: protein degradation; ubiquitination | PMID 25423885
